EC 1.1.1.221: vomifoliol dehydrogenase (BRENDA)
Synonyms: vomifoliol 4'-dehydrogenase, vomifoliol:NAD+ 4'-oxidoreductase

Protein:
- 433-3-2; Corynebacterium sp., Corynebacterium sp. 433-3-2 [Hasegawa 1984]

Natural substrates and products:
- vomifoliol + NAD+ -> dehydrovomifoliol + NADH (involved in the metabolism of abscisic acid); Corynebacterium sp., Corynebacterium sp. 433-3-2 [Hasegawa 1984]

Substrates and products:
- vomifoliol + NAD+ -> dehydrovomifoliol + NADH; Corynebacterium sp., Corynebacterium sp. 433-3-2 [Hasegawa 1984]

Cofactors:
- NAD+; Corynebacterium sp. [Hasegawa 1984]

References:
[Hasegawa 1984] Hasegawa, S.; Poling, S.M.; Maier, V.P.; Bennett, R.D. Metabolism of abscisic acid: Bacterial conversion to dehydrovomifoliol and vomifoliol dehydrogenase activity (1984), Phytochemistry, 23, 2769-2771.